Virulence (virD operon activation) (PW292583)

Organism: Agrobacterium tumefaciens str. C58
Category: Disease

Summary:
The primary function of the virD operon is to encode proteins required to facilitate endonucleolytic cleavage of T-DNA. The operon is divergently transcribed with the virC operon and is composed of 4 genes - virD1 (which encodes a topoimerase), virD2 (which encodes an endonuclease), virD3 (function is not well characterized) and virD4 (encodes a protein that functions as a coupling factor, linking the T-DNA/VirD2 complex to the Type IV secretion system (T4SS) encoded by other vir operons (e.g., virB), facilitating the transfer of T-DNA into the plant cell). VirD1 and virD2 facilitate T-DNA transfer to plant cells by nicking the 25-bp right- and left-border sequence of the T-DNA. Following the nicking, virD2 protein covalently binds to the 5’ border of the T-DNA and helps direct the TDNA into the plant cell nucleus. Expression is controlled by virA which encodes for transmembrane histidine protein kinase, virG which encodes a cytoplasmic response regulator and the periplasmic sugar-binding protein ChvE. AS binds to transmembrane histidine protein kinase virA, resulting in phosphorylation of virG which then binds to the vir box (10 to 12bp sequences) in the promoter region and initiates transcription. The operon transcription is repressed by a chromosomal gene known as Ros which encodes for a transcriptional regulator and competes with virG thus countering infection.

Genes in the diagram:
virA, virG, virD1, virD2, virD3, virD4

Compounds and other labels in the diagram:
Promoter; Protein